Pathway: dUMP biosynthesis
Organism: Shewanella putrefaciens (strain CN-32 / ATCC BAA-453)

Class: Pyrimidine metabolism

Sub-pathway: dUMP from dCTP (dUTP route)
Step 1 of 2: dCTP deaminase, gene dcd (Sputcn32_2217), UniProt A4Y7K5, EC 3.5.4.13
  dCTP + H2O + H(+) = dUTP + NH4(+) [RHEA:22680]
  Function: Catalyzes the deamination of dCTP to dUTP.
  Evidence for the pathway: by sequence model
Step 2 of 2: Deoxyuridine 5'-triphosphate nucleotidohydrolase, gene dut (Sputcn32_0460), UniProt A4Y2K9, EC 3.6.1.23
  dUTP + H2O = dUMP + diphosphate + H(+) [RHEA:10248]
  Cofactors: Mg(2+)
  Evidence for the pathway: by sequence model
